# FGF signalling
Organism: Mus musculus
Source: CellChatDB v2

Ligand -> receptor pairs (+ joins subunits):
1. Fgf1 -> Fgfr1 (secreted signaling; PMID 4393358)
2. Fgf1 -> Fgfr2 (secreted signaling; PMID 4393358)
3. Fgf1 -> Fgfr3 (secreted signaling; PMID 4393358)
4. Fgf1 -> Fgfr4 (secreted signaling; PMID 4393358)
5. Fgf2 -> Fgfr1 (secreted signaling; PMID 4393358)
6. Fgf2 -> Fgfr2 (secreted signaling; PMID 4393358)
7. Fgf2 -> Fgfr3 (secreted signaling; PMID 4393358)
8. Fgf2 -> Fgfr4 (secreted signaling; PMID 4393358)
9. Fgf4 -> Fgfr1 (secreted signaling; PMID 4393358)
10. Fgf4 -> Fgfr2 (secreted signaling; PMID 4393358)
11. Fgf4 -> Fgfr3 (secreted signaling; PMID 4393358)
12. Fgf4 -> Fgfr4 (secreted signaling; PMID 4393358)
13. Fgf5 -> Fgfr1 (secreted signaling; PMID 4393358)
14. Fgf5 -> Fgfr2 (secreted signaling; PMID 4393358)
15. Fgf5 -> Fgfr3 (secreted signaling; PMID 4393358)
16. Fgf5 -> Fgfr4 (secreted signaling; PMID 4393358)
17. Fgf6 -> Fgfr1 (secreted signaling; PMID 4393358)
18. Fgf6 -> Fgfr2 (secreted signaling; PMID 4393358)
19. Fgf6 -> Fgfr3 (secreted signaling; PMID 4393358)
20. Fgf6 -> Fgfr4 (secreted signaling; PMID 4393358)
21. Fgf7 -> Fgfr1 (secreted signaling; PMID 4393358)
22. Fgf7 -> Fgfr2 (secreted signaling; PMID 4393358)
23. Fgf3 -> Fgfr1 (secreted signaling; PMID 4393358)
24. Fgf3 -> Fgfr2 (secreted signaling; PMID 4393358)
25. Fgf10 -> Fgfr1 (secreted signaling; PMID 4393358)
26. Fgf10 -> Fgfr2 (secreted signaling; PMID 4393358)
27. Fgf22 -> Fgfr2 (secreted signaling; PMID 4393358)
28. Fgf8 -> Fgfr1 (secreted signaling; PMID 4393358)
29. Fgf8 -> Fgfr2 (secreted signaling; PMID 4393358)
30. Fgf8 -> Fgfr3 (secreted signaling; PMID 4393358)
31. Fgf8 -> Fgfr4 (secreted signaling; PMID 4393358)
32. Fgf17 -> Fgfr1 (secreted signaling; PMID 4393358)
33. Fgf17 -> Fgfr2 (secreted signaling; PMID 4393358)
34. Fgf17 -> Fgfr3 (secreted signaling; PMID 4393358)
35. Fgf17 -> Fgfr4 (secreted signaling; PMID 4393358)
36. Fgf18 -> Fgfr1 (secreted signaling; PMID 4393358)
37. Fgf18 -> Fgfr2 (secreted signaling; PMID 4393358)
38. Fgf18 -> Fgfr3 (secreted signaling; PMID 4393358)
39. Fgf18 -> Fgfr4 (secreted signaling; PMID 4393358)
40. Fgf9 -> Fgfr1 (secreted signaling; PMID 4393358)
41. Fgf9 -> Fgfr2 (secreted signaling; PMID 4393358)
42. Fgf9 -> Fgfr3 (secreted signaling; PMID 4393358)
43. Fgf9 -> Fgfr4 (secreted signaling; PMID 4393358)
44. Fgf20 -> Fgfr1 (secreted signaling; PMID 4393358)
45. Fgf20 -> Fgfr2 (secreted signaling; PMID 4393358)
46. Fgf20 -> Fgfr3 (secreted signaling; PMID 4393358)
47. Fgf20 -> Fgfr4 (secreted signaling; PMID 4393358)
48. Fgf16 -> Fgfr1 (secreted signaling; PMID 4393358)
49. Fgf16 -> Fgfr2 (secreted signaling; PMID 4393358)
50. Fgf16 -> Fgfr3 (secreted signaling; PMID 4393358)
51. Fgf16 -> Fgfr4 (secreted signaling; PMID 4393358)
52. Fgf15 -> Fgfr1 (secreted signaling; PMID 4393358)
53. Fgf15 -> Fgfr2 (secreted signaling; PMID 4393358)
54. Fgf15 -> Fgfr3 (secreted signaling; PMID 4393358)
55. Fgf15 -> Fgfr4 (secreted signaling; PMID 4393358)
56. Fgf21 -> Fgfr1 (secreted signaling; PMID 4393358)
57. Fgf21 -> Fgfr3 (secreted signaling; PMID 4393358)
58. Fgf23 -> Fgfr1 (secreted signaling; PMID 4393358)
59. Fgf23 -> Fgfr3 (secreted signaling; PMID 4393358)
60. Fgf23 -> Fgfr4 (secreted signaling; PMID 4393358)

Co-inhibitory receptors: Il17rd
Co-stimulatory receptors: Kl, Klb
Ligand-side genes: Fgf1 (Fibroblast growth factor 1); Fgf10 (Fibroblast growth factor 10); Fgf15 (Fibroblast growth factor 15); Fgf16 (Fibroblast growth factor 16); Fgf17 (Fibroblast growth factor 17); Fgf18 (Fibroblast growth factor 18); Fgf2 (Fibroblast growth factor 2); Fgf20 (Fibroblast growth factor 20); Fgf21 (Fibroblast growth factor 21); Fgf22 (Fibroblast growth factor 22); Fgf23 (Fibroblast growth factor 23); Fgf3 (Fibroblast growth factor 3); Fgf4 (Fibroblast growth factor 4); Fgf5 (Fibroblast growth factor 5); Fgf6 (Fibroblast growth factor 6); Fgf7 (Fibroblast growth factor 7); Fgf8 (Fibroblast growth factor 8); Fgf9 (Fibroblast growth factor 9)
Receptor genes: Fgfr1 (Fibroblast growth factor receptor 1); Fgfr2 (Fibroblast growth factor receptor 2); Fgfr3 (Fibroblast growth factor receptor 3); Fgfr4 (Fibroblast growth factor receptor 4)